Organism: Homo sapiens
Source: CORUM
Cell line: 293T cells
Purification: two hybrid; coimmunoprecipitation; pull down
Reference: PMID 14507927

Subunits (2):
- GIPC1 (GIPC PDZ domain containing family member 1): PDZ domain-containing protein GIPC1
- LHCGR (luteinizing hormone/choriogonadotropin receptor): Lutropin-choriogonadotropic hormone receptor

Complex: GIPC1-LHCGR complex
This protein is involved in the post-endocytotic trafficking of the internalized hCG and in maintaining the levels of cell surface hLHR during endocytosis of the bound hormone.
Functions: protein targeting; intracellular protein transport; endocytosis; G protein-coupled receptor signaling pathway; protein transport
